Possible Homo sapiens genes, matched automatically to the figure's text: LAP, TGFBR1, SMAD3, SMAD2, CAT, CTNNB1, MIR124-1, APC

Caption: Wnt/β-catenin dependent signaling pathway and an example of associated miRNA (red) in Idiopathic Pulmonary Fibrosis (IPF). (A) The binding of Wnt to its receptors Frizzled (FZDs) and to phosphorylated lipoprotein receptor-related protein (LRP) leads to activation of the Wnt signaling pathway. β-catenin is stabilized and translocated in the nucleus, where it binds to T-cell factor/lymphoid enhancer factor-1 (TCF/LEF) to upregulate target genes. TGFβ1 synergizes with nuclear β-catenin regulating alfa-SMA expression. (B) In the absence of Wnt, β-catenin is degraded by the proteosome. Red color indicates upregulated miRNA, Stars represent byproducts of β-catenin degradation.
Paper: Role of MicroRNAs in Signaling Pathways Associated with the Pathogenesis of Idiopathic Pulmonary Fibrosis: A Focus on Epithelial-Mesenchymal Transition. Ana Ruth Cadena-Suárez, et al. Int J Mol Sci. 2022 Jun;23(12):6613. PMC9224458, F2
Pathway figure: MicroRNAs in Signaling Pathways Associated with the Pathogenesis of Idiopathic Pulmonary Fibrosis: A Focus on Epithelial-Mesenchymal Transition
